Metampicillin (INN)
KEGG drug D07234

Properties
Formula: C17H19N3O4S
Exact mass: 361.1096
Mol weight: 361.42

Efficacy
Antibacterial, Cell wall biosynthesis inhibitor

Targets
penicillin binding protein

Pathways of the targets
Peptidoglycan biosynthesis (ko00550)

Class
Antibacterial
DG01710  beta-Lactam antibiotic
DG01713  Penicillin skeleton group
DG01480  Penicillin
DG01780  Extended spectrum penicillin

Classification
Anatomical Therapeutic Chemical (ATC) classification > J ANTIINFECTIVES FOR SYSTEMIC USE > J01 ANTIBACTERIALS FOR SYSTEMIC USE > J01C BETA-LACTAM ANTIBACTERIALS, PENICILLINS > J01CA Penicillins with extended spectrum > J01CA14 Metampicillin
Drug groups > Antibacterial > DG01710  beta-Lactam antibiotic > DG01713  Penicillin skeleton group > DG01480  Penicillin > DG00528  Metampicillin
Drug groups > Antibacterial > DG01780  Extended spectrum penicillin > DG00528  Metampicillin
Antimicrobials > Antibacterials > Cell wall biosynthesis inhibitor, beta-lactam > Extended spectrum penicillin

Comment
ATC code: J01CA14
Chemical structure group: DG00528

Cross-references
CAS: 6489-97-0
PubChem: 51091572
LigandBox: D07234
NIKKAJI: J9.598B
